Curated chemical-gene interactions, Comparative Toxicogenomics Database (part 4 of 4)
Organism: Homo sapiens

- the compound promotes the reaction [Temozolomide results in decreased cell population proliferation], in Brain, Cell Line, Tumor (PMID 24193513)
- the compound results in decreased cell population proliferation, in Bone Marrow, Mesenchymal Stem Cells, Cells, Cultured (PMID 34830855)
- the compound results in decreased cell population proliferation, in MCF-7 Cells (PMID 34182011)
- pyrazolanthrone affects the reaction [[Copper co-treated with the compound] results in decreased cell population proliferation], in Brain, Cell Line, Tumor (PMID 23033007)
- SB 203580 affects the reaction [[Copper co-treated with the compound] results in decreased cell population proliferation], in Brain, Cell Line, Tumor (PMID 23033007)
- AKT1 protein promotes the reaction [the compound results in decreased cellular metabolic process], in MCF-7 Cells (PMID 34182011)
- Arsenic Trioxide promotes the reaction [the compound results in decreased cellular metabolic process], in MCF-7 Cells (PMID 34182011)
- Arsenic Trioxide promotes the reaction [the compound results in decreased cellular metabolic process], in Breast, Cell Line, Tumor (PMID 34182011)
- [ATXN3 protein alternative form results in increased susceptibility to the compound] which results in decreased cellular metabolic process, in CHO Cells (PMID 31378764)
- Chloroquine inhibits the reaction [the compound results in decreased cellular metabolic process], in MCF-7 Cells (PMID 34182011)
- Cisplatin promotes the reaction [the compound results in decreased cellular metabolic process], in MCF-7 Cells (PMID 34182011)
- Cisplatin promotes the reaction [the compound results in decreased cellular metabolic process], in Breast, Cell Line, Tumor (PMID 34182011)
- the compound affects cellular metabolic process, in Macrophages (PMID 32712770)
- the compound affects the reaction [divinyl sulfone results in decreased cellular metabolic process], in Hep G2 Cells (PMID 38172301)
- the compound inhibits the reaction [nitidine results in decreased cellular metabolic process], in A549 Cells (PMID 36175965)
- the compound inhibits the reaction [nitidine results in decreased cellular metabolic process], in Lung, Cell Line, Tumor (PMID 36175965)
- the compound results in decreased cellular metabolic process, in MCF-7 Cells (PMID 34182011)
- the compound results in decreased cellular metabolic process, in Breast, Cell Line, Tumor (PMID 34182011)
- the compound results in decreased cellular metabolic process, in Ovary, Cell Line, Tumor (PMID 34182011)
- the compound results in decreased cellular metabolic process, in Brain, Cell Line, Tumor (PMID 34182011)
- the compound results in decreased cellular metabolic process, in Blood, Cell Line, Tumor (PMID 34182011)
- the compound results in decreased cellular metabolic process, in U937 Cells (PMID 34182011)
- Doxorubicin promotes the reaction [the compound results in decreased cellular metabolic process], in MCF-7 Cells (PMID 34182011)
- Doxorubicin promotes the reaction [the compound results in decreased cellular metabolic process], in Breast, Cell Line, Tumor (PMID 34182011)
- MK 2206 promotes the reaction [the compound results in decreased cellular metabolic process], in MCF-7 Cells (PMID 34182011)
- Paclitaxel promotes the reaction [the compound results in decreased cellular metabolic process], in MCF-7 Cells (PMID 34182011)
- Paclitaxel promotes the reaction [the compound results in decreased cellular metabolic process], in Breast, Cell Line, Tumor (PMID 34182011)
- sepantronium promotes the reaction [the compound results in decreased cellular metabolic process], in MCF-7 Cells (PMID 34182011)
- [Zinc Sulfate co-treated with the compound] affects cellular metabolic process, in Macrophages (PMID 32712770)
- the compound results in increased cellular senescence, in Bone Marrow, Mesenchymal Stem Cells, Cells, Cultured (PMID 34830855)
- the compound affects cellular zinc ion homeostasis, in MCF-7 Cells (PMID 32661532)
- the compound promotes the reaction [Carmustine results in increased DNA alkylation], in Brain, Cell Line, Tumor (PMID 24193513)
- the compound results in increased DNA catabolic process, endonucleolytic, in Bone Marrow, Mesenchymal Stem Cells, Cells, Cultured (PMID 34830855)
- the compound results in increased DNA catabolic process, endonucleolytic, in MCF-7 Cells (PMID 34182011)
- [the compound results in increased DNA catabolic process, endonucleolytic] which results in increased expression of H2AX protein, in Bone Marrow, Mesenchymal Stem Cells, Cells, Cultured (PMID 34830855)
- [the compound affects mitotic cell cycle process] which results in increased G0 to G1 transition, in MCF-7 Cells (PMID 34182011)
- [the compound affects mitotic cell cycle process] which results in decreased G2/M transition of mitotic cell cycle, in MCF-7 Cells (PMID 34182011)
- [Arsenic Trioxide co-treated with Ascorbic Acid co-treated with the compound] affects glutathione metabolic process, in Pancreas, Cell Line, Tumor (PMID 24126434)
- [[Arsenic Trioxide co-treated with Ascorbic Acid co-treated with the compound] affects glutathione metabolic process] which results in decreased abundance of Glutathione, in Pancreas, Cell Line, Tumor (PMID 24126434)
- [[the compound results in decreased cleavage of GSDMD protein] which results in decreased pore complex assembly] which results in decreased inflammatory response, in Kidney, Cell Line (PMID 33851234)
- the compound affects mannosylation, in Skin, Cell Line, Tumor (PMID 3667605)
- the compound results in decreased mitochondrial membrane organization, in Mitochondrial Membranes (PMID 31378764)
- the compound affects mitotic cell cycle process, in MCF-7 Cells (PMID 34182011)
- [Arsenic Trioxide co-treated with Ascorbic Acid co-treated with the compound] results in decreased NADH regeneration, in Pancreas, Cell Line, Tumor (PMID 24126434)
- [Zinc Sulfate co-treated with the compound] results in increased necrotic cell death, in Macrophages (PMID 32712770)
- Acetylcysteine inhibits the reaction [Copper Sulfate promotes the reaction [the compound results in increased negative regulation of cell population proliferation]], in Prostate, Cell Line, Tumor (PMID 25320179)
- Acetylcysteine inhibits the reaction [the compound results in increased negative regulation of cell population proliferation], in Prostate, Cell Line, Tumor (PMID 25320179)
- bathocuproine sulfonate inhibits the reaction [Copper Sulfate promotes the reaction [the compound results in increased negative regulation of cell population proliferation]], in Prostate, Cell Line, Tumor (PMID 25320179)
- bathocuproine sulfonate inhibits the reaction [the compound results in increased negative regulation of cell population proliferation], in Prostate, Cell Line, Tumor (PMID 25320179)
- Copper Sulfate promotes the reaction [the compound results in increased negative regulation of cell population proliferation], in Prostate, Cell Line, Tumor (PMID 25320179)
- the compound results in increased negative regulation of cell population proliferation, in Prostate, Cell Line, Tumor (PMID 25320179)
- the compound results in increased negative regulation of cell population proliferation, in Induced Pluripotent Stem Cells (PMID 32949729)
- the compound results in increased negative regulation of cell population proliferation, in Neural Stem Cells (PMID 32949729)
- Glutathione inhibits the reaction [Copper Sulfate promotes the reaction [the compound results in increased negative regulation of cell population proliferation]], in Prostate, Cell Line, Tumor (PMID 25320179)
- Glutathione inhibits the reaction [the compound results in increased negative regulation of cell population proliferation], in Prostate, Cell Line, Tumor (PMID 25320179)
- N,N'-bis(salicylideneamino)ethane-manganese(II) analog inhibits the reaction [Copper Sulfate promotes the reaction [the compound results in increased negative regulation of cell population proliferation]], in Prostate, Cell Line, Tumor (PMID 25320179)
- N,N'-bis(salicylideneamino)ethane-manganese(II) analog inhibits the reaction [the compound results in increased negative regulation of cell population proliferation], in Prostate, Cell Line, Tumor (PMID 25320179)
- Silver Nitrate inhibits the reaction [Copper Sulfate promotes the reaction [the compound results in increased negative regulation of cell population proliferation]], in Prostate, Cell Line, Tumor (PMID 25320179)
- Silver Nitrate inhibits the reaction [the compound results in increased negative regulation of cell population proliferation], in Prostate, Cell Line, Tumor (PMID 25320179)
- tetrathiomolybdate inhibits the reaction [the compound results in increased negative regulation of cell population proliferation], in Prostate, Cell Line, Tumor (PMID 25320179)
- the compound promotes the reaction [Carmustine results in increased negative regulation of mitotic cell cycle], in Brain, Cell Line, Tumor (PMID 24193513)
- the compound results in decreased neuron projection extension, in Cerebral Cortex, Neurons (PMID 31652400)
- the compound affects oligosaccharide-lipid intermediate biosynthetic process, in Skin, Cell Line, Tumor (PMID 3667605)
- the compound affects phagocytosis, in Macrophages (PMID 32712770)
- [the compound affects phagocytosis] which affects the uptake of Zymosan, in Macrophages (PMID 32712770)
- Zinc Sulfate affects the reaction [[the compound affects phagocytosis] which affects the uptake of Zymosan], in Macrophages (PMID 32712770)
- the compound inhibits the reaction [divinyl sulfone results in decreased plasma membrane organization], in Hep G2 Cells (PMID 38172301)
- the compound inhibits the reaction [GSDMD protein results in increased pore complex assembly], in HEK293 Cells (PMID 32367036)
- [the compound inhibits the reaction [GSDMD protein results in increased pore complex assembly]] which results in decreased pyroptosis, in HEK293 Cells (PMID 32367036)
- [the compound inhibits the reaction [GSDMD protein results in increased pore complex assembly]] which results in decreased secretion of IL1B protein, in HEK293 Cells (PMID 32367036)
- [the compound results in decreased cleavage of GSDMD protein] which results in decreased pore complex assembly, in Kidney, Cell Line (PMID 33851234)
- [[the compound results in decreased cleavage of GSDMD protein] which results in decreased pore complex assembly] which results in decreased pyroptosis, in Kidney, Cell Line (PMID 33851234)
- Acetylcysteine inhibits the reaction [Copper Sulfate promotes the reaction [the compound results in increased positive regulation of apoptotic process]], in Prostate, Cell Line, Tumor (PMID 25320179)
- Acetylcysteine inhibits the reaction [the compound results in increased positive regulation of apoptotic process], in Prostate, Cell Line, Tumor (PMID 25320179)
- [Arsenic Trioxide co-treated with Ascorbic Acid co-treated with the compound] results in increased positive regulation of apoptotic process, in Pancreas, Cell Line, Tumor (PMID 24126434)
- [Arsenic Trioxide co-treated with the compound] results in increased positive regulation of apoptotic process, in Pancreas, Cell Line, Tumor (PMID 24126434)
- [Ascorbic Acid co-treated with the compound] results in increased positive regulation of apoptotic process, in Pancreas, Cell Line, Tumor (PMID 24126434)
- bathocuproine sulfonate inhibits the reaction [Copper Sulfate promotes the reaction [the compound results in increased positive regulation of apoptotic process]], in Prostate, Cell Line, Tumor (PMID 25320179)
- bathocuproine sulfonate inhibits the reaction [the compound results in increased positive regulation of apoptotic process], in Prostate, Cell Line, Tumor (PMID 25320179)
- Copper Sulfate promotes the reaction [the compound results in increased positive regulation of apoptotic process], in Prostate, Cell Line, Tumor (PMID 25320179)
- [the compound binds to Copper] which results in increased positive regulation of apoptotic process, in Pleura, Cell Line, Tumor (PMID 24690739)
- the compound promotes the reaction [[Arsenic Trioxide co-treated with Ascorbic Acid] results in increased positive regulation of apoptotic process], in Pancreas, Cell Line, Tumor (PMID 24126434)
- the compound results in increased positive regulation of apoptotic process, in Prostate, Cell Line, Tumor (PMID 25320179)
- Glutathione inhibits the reaction [Copper Sulfate promotes the reaction [the compound results in increased positive regulation of apoptotic process]], in Prostate, Cell Line, Tumor (PMID 25320179)
- Glutathione inhibits the reaction [the compound results in increased positive regulation of apoptotic process], in Prostate, Cell Line, Tumor (PMID 25320179)
- VDAC1 protein promotes the reaction [[Arsenic Trioxide co-treated with Ascorbic Acid co-treated with the compound] results in increased positive regulation of apoptotic process], in Pancreas, Cell Line, Tumor (PMID 24126434)
- 4,4'-Diisothiocyanostilbene-2,2'-Disulfonic Acid inhibits the reaction [[Arsenic Trioxide co-treated with Ascorbic Acid co-treated with the compound] results in increased positive regulation of cell death], in Pancreas, Cell Line, Tumor (PMID 24126434)
- Acetylcysteine inhibits the reaction [[Arsenic Trioxide co-treated with Ascorbic Acid co-treated with the compound] results in increased positive regulation of cell death], in Pancreas, Cell Line, Tumor (PMID 24126434)
- [Arsenic Trioxide co-treated with Ascorbic Acid co-treated with the compound] results in increased positive regulation of cell death, in Hematopoietic Stem Cells, Cells, Cultured (PMID 24126434)
- [Arsenic Trioxide co-treated with the compound] results in increased positive regulation of cell death, in Hematopoietic Stem Cells, Cells, Cultured (PMID 24126434)
- [Ascorbic Acid co-treated with the compound] promotes the reaction [Arsenic Trioxide results in increased positive regulation of cell death], in Pancreas, Cell Line, Tumor (PMID 24126434)
- [Ascorbic Acid co-treated with the compound] results in increased positive regulation of cell death, in Hematopoietic Stem Cells, Cells, Cultured (PMID 24126434)
- Dextran Sulfate inhibits the reaction [[Arsenic Trioxide co-treated with Ascorbic Acid co-treated with the compound] results in increased positive regulation of cell death], in Pancreas, Cell Line, Tumor (PMID 24126434)
- the compound promotes the reaction [Arsenic Trioxide results in increased positive regulation of cell death], in Pancreas, Cell Line, Tumor (PMID 24126434)
- the compound results in increased positive regulation of cell death, in Hematopoietic Stem Cells, Cells, Cultured (PMID 24126434)
- the compound results in increased positive regulation of cell death, in Pancreas, Cell Line, Tumor (PMID 24126434)
- Mn(III) 5,10,15,20-tetrakis(N-methylpyridinium-2-yl)porphyrin inhibits the reaction [[Arsenic Trioxide co-treated with Ascorbic Acid co-treated with the compound] results in increased positive regulation of cell death], in Pancreas, Cell Line, Tumor (PMID 24126434)
- Potassium Cyanide inhibits the reaction [[Arsenic Trioxide co-treated with Ascorbic Acid co-treated with the compound] results in increased positive regulation of cell death], in Pancreas, Cell Line, Tumor (PMID 24126434)
- [the compound binds to Copper] which results in decreased positive regulation of cell population proliferation, in Pleura, Cell Line, Tumor (PMID 24690739)
- the compound results in increased positive regulation of hydrogen sulfide biosynthetic process, in Hep G2 Cells (PMID 34242567)
- sodium bisulfide promotes the reaction [the compound results in increased positive regulation of hydrogen sulfide biosynthetic process], in Hep G2 Cells (PMID 34242567)
- [the compound binds to Copper] which results in increased positive regulation of JNK cascade, in Pleura, Cell Line, Tumor (PMID 24690739)
- [Arsenic Trioxide co-treated with Ascorbic Acid co-treated with the compound] results in decreased positive regulation of mitochondrial membrane potential, in Pancreas, Cell Line, Tumor (PMID 24126434)
- [Arsenic Trioxide co-treated with Ascorbic Acid co-treated with the compound] results in increased positive regulation of necrotic cell death, in Pancreas, Cell Line, Tumor (PMID 24126434)
- [the compound binds to Copper] which results in increased positive regulation of p38MAPK cascade, in Pleura, Cell Line, Tumor (PMID 24690739)
- [the compound binds to Copper] which results in increased positive regulation of protein ubiquitination, in Pleura, Cell Line, Tumor (PMID 24690739)
- bathocuproine sulfonate inhibits the reaction [the compound results in increased positive regulation of reactive oxygen species biosynthetic process], in Prostate, Cell Line, Tumor (PMID 25320179)
- the compound inhibits the reaction [Dimethylnitrosamine results in increased positive regulation of reactive oxygen species biosynthetic process], in Stomach, Cell Line, Tumor (PMID 39395750)
- the compound results in increased positive regulation of reactive oxygen species biosynthetic process, in Prostate, Cell Line, Tumor (PMID 25320179)
- 4,4'-Diisothiocyanostilbene-2,2'-Disulfonic Acid inhibits the reaction [[Arsenic Trioxide co-treated with Ascorbic Acid co-treated with the compound] results in increased positive regulation of superoxide anion generation], in Pancreas, Cell Line, Tumor (PMID 24126434)
- Acetylcysteine inhibits the reaction [[Arsenic Trioxide co-treated with Ascorbic Acid co-treated with the compound] results in increased positive regulation of superoxide anion generation], in Pancreas, Cell Line, Tumor (PMID 24126434)
- [Arsenic Trioxide co-treated with Ascorbic Acid co-treated with the compound] results in increased positive regulation of superoxide anion generation, in Pancreas, Cell Line, Tumor (PMID 24126434)
- [Arsenic Trioxide co-treated with the compound] results in increased positive regulation of superoxide anion generation, in Pancreas, Cell Line, Tumor (PMID 24126434)
- Dextran Sulfate inhibits the reaction [[Arsenic Trioxide co-treated with Ascorbic Acid co-treated with the compound] results in increased positive regulation of superoxide anion generation], in Pancreas, Cell Line, Tumor (PMID 24126434)
- the compound promotes the reaction [[Arsenic Trioxide co-treated with Ascorbic Acid] results in increased positive regulation of superoxide anion generation], in Pancreas, Cell Line, Tumor (PMID 24126434)
- Mn(III) 5,10,15,20-tetrakis(N-methylpyridinium-2-yl)porphyrin inhibits the reaction [[Arsenic Trioxide co-treated with Ascorbic Acid co-treated with the compound] results in increased positive regulation of superoxide anion generation], in Pancreas, Cell Line, Tumor (PMID 24126434)
- Potassium Cyanide inhibits the reaction [[Arsenic Trioxide co-treated with Ascorbic Acid co-treated with the compound] results in increased positive regulation of superoxide anion generation], in Pancreas, Cell Line, Tumor (PMID 24126434)
- VDAC1 protein promotes the reaction [[Arsenic Trioxide co-treated with Ascorbic Acid co-treated with the compound] results in increased positive regulation of superoxide anion generation], in Pancreas, Cell Line, Tumor (PMID 24126434)
- [the compound results in increased protein import into nucleus] which results in increased transport of ATXN3 protein alternative form, in CHO Cells (PMID 31378764)
- [the compound co-treated with Glycyrrhizic Acid] inhibits the reaction [[Lipopolysaccharides co-treated with Adenosine Triphosphate] results in increased pyroptosis], in Chondrocytes, Cell Line (PMID 33579316)
- the compound inhibits the reaction [[Lipopolysaccharides co-treated with Adenosine Triphosphate] results in increased pyroptosis], in Kidney Tubules, Proximal, Cell Line (PMID 33851234)
- the compound inhibits the reaction [[Lipopolysaccharides co-treated with Nigericin] results in increased pyroptosis], in Monocytes, THP-1 Cells (PMID 32367036)
- Acetylcysteine inhibits the reaction [[Copper co-treated with the compound] results in increased reactive oxygen species biosynthetic process], in Brain, Cell Line, Tumor (PMID 23033007)
- [Copper co-treated with the compound] results in increased reactive oxygen species biosynthetic process, in Brain, Cell Line, Tumor (PMID 23033007)
- the compound inhibits the reaction [propylene dichloride results in increased reactive oxygen species biosynthetic process], in Hepatocytes, Cell Line (PMID 28300663)
- the compound inhibits the reaction [Tetradecanoylphorbol Acetate results in increased reactive oxygen species biosynthetic process], in Endothelial Cells (PMID 10865939)
- [the compound co-treated with Zinc Sulfate] affects reactive oxygen species metabolic process, in Macrophages (PMID 32712770)
- [[the compound co-treated with Zinc Sulfate] affects reactive oxygen species metabolic process] which results in decreased abundance of Reactive Oxygen Species, in Macrophages (PMID 32712770)
- [the compound co-treated with Zinc Sulfate] inhibits the reaction [[Tetradecanoylphorbol Acetate affects reactive oxygen species metabolic process] which results in increased abundance of Reactive Oxygen Species], in Macrophages (PMID 32712770)
- [the compound co-treated with Zinc Sulfate] inhibits the reaction [[Zinc Oxide affects reactive oxygen species metabolic process] which results in increased abundance of Reactive Oxygen Species], in Macrophages (PMID 32712770)
- the compound inhibits the reaction [[captax affects reactive oxygen species metabolic process] which results in increased abundance of Reactive Oxygen Species], in Ureter, Cell Line, Intracellular Space (PMID 35279910)
- the compound inhibits the reaction [[captax affects reactive oxygen species metabolic process] which results in increased abundance of Reactive Oxygen Species], in Hepatocytes, Cell Line, Intracellular Space (PMID 35279910)
- the compound inhibits the reaction [[Trichloroethylene affects reactive oxygen species metabolic process] which results in increased abundance of Reactive Oxygen Species], in Hepatocytes, Cells, Cultured (PMID 29722447)
- the compound results in increased reactive oxygen species metabolic process, in MCF-7 Cells, Intracellular Space (PMID 34182011)
- [the compound results in increased reactive oxygen species metabolic process] which results in increased abundance of Reactive Oxygen Species, in MCF-7 Cells, Intracellular Space (PMID 34182011)
- Acetylcysteine inhibits the reaction [[Arsenic Trioxide co-treated with Ascorbic Acid co-treated with the compound] results in increased regulation of ATP metabolic process], in Pancreas, Cell Line, Tumor (PMID 24126434)
- Acetylcysteine inhibits the reaction [[[Arsenic Trioxide co-treated with Ascorbic Acid co-treated with the compound] results in increased regulation of ATP metabolic process] which results in decreased abundance of Adenosine Triphosphate], in Pancreas, Cell Line, Tumor (PMID 24126434)
- [Arsenic Trioxide co-treated with Ascorbic Acid co-treated with the compound] results in increased regulation of ATP metabolic process, in Pancreas, Cell Line, Tumor (PMID 24126434)
- [[Arsenic Trioxide co-treated with Ascorbic Acid co-treated with the compound] results in increased regulation of ATP metabolic process] which results in decreased abundance of Adenosine Triphosphate, in Pancreas, Cell Line, Tumor (PMID 24126434)
- the compound results in increased regulation of blood pressure, in Cardiovascular System (PMID 920841)
- the compound affects regulation of mitochondrial membrane potential, in Melanocytes, Cell Line, Tumor (PMID 12467214)
- [Panobinostat co-treated with the compound] results in increased release from viral latency, in Blood (PMID 25822022)
- [romidepsin co-treated with the compound] results in increased release from viral latency, in Blood (PMID 25822022)
- [Vorinostat co-treated with the compound] results in increased release from viral latency, in Blood (PMID 25822022)
- the compound affects response to stress, in Skin, Cell Line, Tumor (PMID 3667605)
- the compound inhibits the reaction [[NAD results in increased xenobiotic metabolic process] which results in increased oxidation of (1-(5-hydropentyl)indol-3-yl)-(1-naphthyl)methanone], in Liver, Cytosol (PMID 27421777)

Compound: Disulfiram (MeSH D004221)
